EC 1.1.1.40: malate dehydrogenase (oxaloacetate-decarboxylating) (NADP+) (BRENDA) (part 3 of 10)
Reaction: (S)-malate + NADP+ = pyruvate + CO2 + NADPH
kcat in Zea mays: 269 s-1 for NADP+ (pH 8.0, 30°C, wild-type, treated with dithiothreitol) [Alvarez 2012]; 198.9 s-1 for (S)-malate (at pH 8.0, temperature not specified in the publication) [Saigo 2013]; 3.6 s-1 for (S)-malate (mutant F140I of isoform C4-NADP-ME, at pH 7.0 and 25°C) [Alvarez 2019]; 4 s-1 for (S)-malate (mutant DelN/A339E of isoform nonC4-NADP-ME, at pH 7.0 and 25°C) [Alvarez 2019]; 22 s-1 for (S)-malate (mutant DelN of isoform nonC4-NADP-ME, at pH 7.0 and 25°C) [Alvarez 2019]; 26.3 s-1 for (S)-malate (wild type isoform nonC4-NADP-ME, at pH 7.0 and 25°C) [Alvarez 2019]; 27.4 s-1 for (S)-malate (mutant L544F of isoform C4-NADP-ME, at pH 7.0 and 25°C) [Alvarez 2019]; 28.1 s-1 for (S)-malate (wild type isoform C4-NADP-ME, at pH 7.0 and 25°C) [Alvarez 2019]; 28.7 s-1 for (S)-malate (mutant E339A of isoform C4-NADP-ME, at pH 7.0 and 25°C) [Alvarez 2019]; 29.8 s-1 for (S)-malate (mutant Q503E of isoform C4-NADP-ME, at pH 7.0 and 25°C) [Alvarez 2019]; 32.1 s-1 for (S)-malate (mutant A339E of isoform nonC4-NADP-ME, at pH 7.0 and 25°C) [Alvarez 2019]; 36.7 s-1 for (S)-malate (mutant I140F/A339E of isoform nonC4-NADP-ME, at pH 7.0 and 25°C) [Alvarez 2019]; 39.6 s-1 for (S)-malate (mutant I140F of isoform nonC4-NADP-ME, at pH 7.0 and 25°C) [Alvarez 2019]; 85.8 s-1 for (S)-malate (mutant DelN/I140F/A339E of isoform nonC4-NADP-ME, at pH 7.0 and 25°C) [Alvarez 2019]; 2.1 s-1 for NADP+ (mutant enzyme S419A, at pH 8.0 and 25°C) [Bovdilova 2019]; 8.3 s-1 for NADP+ (mutant enzyme S419A, at pH 8.0 and 25°C) [Bovdilova 2019]; 12.2 s-1 for NADP+ (wild type enzyme, at pH 8.0 and 25°C) [Bovdilova 2019]
kcat/KM in Zea mays: 0.12 mM-1 s-1 for NADP+ (pH 8.0, 30°C, mutant C270A) [Alvarez 2012]; 0.14 mM-1 s-1 for (S)-malate (pH 8.0, 30°C, reduced isozyme ZmC4-NADP-ME, mutant C246A) [Alvarez 2012]; 0.21 mM-1 s-1 for NADP+ (pH 8.0, 30°C, mutant C246A) [Alvarez 2012]; 0.36 mM-1 s-1 for NADP+ (pH 8.0, 30°C, mutant C192A) [Alvarez 2012]; 0.37 mM-1 s-1 for NADP+ (pH 8.0, 30°C, reduced isozyme ZmC4-NADP-ME, mutant C270A) [Alvarez 2012]; 0.37 mM-1 s-1 for (S)-malate (pH 8.0, 30°C, mutant C270A) [Alvarez 2012]; 1.5 mM-1 s-1 for NADP+ (pH 8.0, 30°C, mutant C231A) [Alvarez 2012]; 1.7 mM-1 s-1 for (S)-malate (pH 8.0, 30°C, reduced isozyme ZmC4-NADP-ME, mutant C231A) [Alvarez 2012]; 1.86 mM-1 s-1 for NADP+ (pH 8.0, 30°C, reduced isozyme ZmC4-NADP-ME, mutant C192A) [Alvarez 2012]; 1.9 mM-1 s-1 for (S)-malate (pH 8.0, 30°C, mutant C192A) [Alvarez 2012]; 3 mM-1 s-1 for (S)-malate (pH 8.0, 30°C, reduced isozyme ZmC4-NADP-ME, mutant C192A) [Alvarez 2012]; 4.3 mM-1 s-1 for (S)-malate (pH 8.0, 30°C, reduced isozyme ZmC4-NADP-ME, mutant C270A) [Alvarez 2012]; 7.8 mM-1 s-1 for (S)-malate (pH 8.0, 30°C, mutant C246A) [Alvarez 2012]; 7.86 mM-1 s-1 for NADP+ (pH 8.0, 30°C, reduced isozyme ZmC4-NADP-ME, mutant C246A) [Alvarez 2012]; 9.7 mM-1 s-1 for NADP+ (pH 8.0, 30°C, wild-type, treated with dithiothreitol) [Alvarez 2012]; 13.6 mM-1 s-1 for (S)-malate (pH 8.0, 30°C, mutant C231A) [Alvarez 2012]; 13.64 mM-1 s-1 for NADP+ (pH 8.0, 30°C, reduced isozyme ZmC4-NADP-ME, mutant C231A) [Alvarez 2012]; 689.7 mM-1 s-1 for (S)-malate (pH 8.0, 30°C, reduced isozyme ZmC4-NADP-ME) [Alvarez 2012]; 690 mM-1 s-1 for (S)-malate (pH 8.0, 30°C, wild-type, treated with dithiothreitol) [Alvarez 2012]; 9746 mM-1 s-1 for NADP+ (pH 8.0, 30°C, reduced isozyme ZmC4-NADP-ME) [Alvarez 2012]; 1047 mM-1 s-1 for (S)-malate (at pH 8.0, temperature not specified in the publication) [Saigo 2013]; 61200 mM-1 s-1 for NADP+ (at pH 8.0, temperature not specified in the publication) [Saigo 2013]; 7.7 mM-1 s-1 for (S)-malate (mutant F140I of isoform C4-NADP-ME, at pH 7.0 and 25°C) [Alvarez 2019]; 10 mM-1 s-1 for (S)-malate (mutant DelN/A339E of isoform nonC4-NADP-ME, at pH 7.0 and 25°C) [Alvarez 2019]; 23.2 mM-1 s-1 for (S)-malate (mutant DelN of isoform nonC4-NADP-ME, at pH 7.0 and 25°C) [Alvarez 2019]; 32.8 mM-1 s-1 for (S)-malate (mutant I140F/A339E of isoform nonC4-NADP-ME, at pH 7.0 and 25°C) [Alvarez 2019]; 46.6 mM-1 s-1 for (S)-malate (mutant I140F of isoform nonC4-NADP-ME, at pH 7.0 and 25°C) [Alvarez 2019]; 47.2 mM-1 s-1 for (S)-malate (mutant L544F of isoform C4-NADP-ME, at pH 7.0 and 25°C) [Alvarez 2019]
kcat/KM in Zea mays: 61.1 mM-1 s-1 for (S)-malate (mutant E339A of isoform C4-NADP-ME, at pH 7.0 and 25°C) [Alvarez 2019]; 62.6 mM-1 s-1 for (S)-malate (wild type isoform nonC4-NADP-ME, at pH 7.0 and 25°C) [Alvarez 2019]; 64.8 mM-1 s-1 for (S)-malate (mutant Q503E of isoform C4-NADP-ME, at pH 7.0 and 25°C) [Alvarez 2019]; 81.7 mM-1 s-1 for (S)-malate (mutant DelN/I140F/A339E of isoform nonC4-NADP-ME, at pH 7.0 and 25°C) [Alvarez 2019]; 118.9 mM-1 s-1 for (S)-malate (mutant A339E of isoform nonC4-NADP-ME, at pH 7.0 and 25°C) [Alvarez 2019]; 122.2 mM-1 s-1 for (S)-malate (wild type isoform C4-NADP-ME, at pH 7.0 and 25°C) [Alvarez 2019]
Function in Zea mays: metabolism (isoform C4-NADP-ME involved in C4 photosynthesis is modulated by redox status, and its oxidation produces a conformational change limiting the catalytic process, although inducing higher affinity binding of the substrates. Residues Cys192, Cys246, Cys270 and Cys410 are directly or indirectly implicated in C4-NADP-ME redox modulation) [Alvarez 2012]; reversal of ZmC4-NADP-ME oxidation by chemical reductants, e.g. iodosobenzoate and CuCl2, doe to the presence of thiol groups able to form disulfide bonds. Residues Cys192, Cys246, Cys270, and Cys410 may be directly or indirectly implicated in ZmC4-NADP-ME redox modulation. Redox regulation plays a key role in many plastid functions. Isozyme specific redox regulation of ZmC4-NADP-ME activity, the modulation is not observed in the case of isozyme ZmnonC4-NADP-ME. The replacement of Cys246 with serine in ZmnonC4-NADP-ME may be responsible for the absence of redox modulation [Alvarez 2012]; physiological function (one isozyme exclusively expressed in the bundle sheath cells and involved in C4 photosynthesis, i.e. ZmC4-NADP-ME, and the other, ZmnonC4-NADP-ME, with housekeeping roles) [Alvarez 2012]
Expression in Zea mays: up-regulated (enzyme expression is induced by alkaline, UV and abscisic acid treatments) [Alvarez 2013]
Localisation in Zea mays: plastid [Drincovich 2001, Alvarez 2012, Alvarez 2013, Saigo 2013]; chloroplast [Detarsio 2003, Tausta 2002, Detarsio 2007, Fahnenstich 2007, Nakajima Munekage 2016, Alvarez 2019, Bovdilova 2019]; cytosol [Tausta 2002, Detarsio 2007, Detarsio 2008, Alvarez 2013]; the recombinant enzyme is imported into chloroplasts of Spinacia oleracea [Fahnenstich 2007]; chloroplast (isozymes ZmC4-NADP-ME and ZmnonC4-NADP-ME) [Alvarez 2012]
Source tissue in Zea mays: leaf (etiolated) [Drincovich 2001]; root [Drincovich 2001, Alvarez 2013, Saigo 2013]; leaf [Pinto 2002, Detarsio 2003, Murmu 2003, Detarsio 2007, Fahnenstich 2007, Cousins 2008, Alvarez 2013, Saigo 2013, Eprintsev 2021, Bovdilova 2019]; embryo [Tausta 2002, Detarsio 2008]; endosperm [Tausta 2002]; leaf (young and mature green leaves, in sheath, tass, tip, and husk of the latter) [Tausta 2002]; root (only isozyme ZmChlMe2) [Tausta 2002]; seedling [Tausta 2002]; root (emerging root) [Detarsio 2008]; bundle sheath cell (isozyme ZmC4-NADP-ME) [Alvarez 2012]; bundle sheath [Nakajima Munekage 2016]; seed [Alvarez 2013]; stem [Alvarez 2013]; tassel [Alvarez 2013]; mesophyll [Eprintsev 2021]
Post-translational modification in Zea mays: phosphoprotein (phosphorylation of the enzyme at Ser419 drastically decreases its activity. Phosphorylation of isoform C4-NADP-ME at Ser419 during the first hours in the light is a cellular mechanism that fine tunes the enzymatic activity to coordinate the carbon concentration mechanism with the CO2 fixation rate, probably to avoid CO2 leakiness from bundle sheath cells) [Bovdilova 2019]
Variants in Zea mays: K225I (site-directed mutagenesis, mutation of a conserved residue involved in catalysis and substrate binding, mutant shows highly reduced activity and a 10fold higher partitioning ratio of oxaloacetate and malate compared to the wild-type enzyme, preference for reduction of oxaloacetate instead of decarboxylation) [Detarsio 2004]; K435L/K436L (site-directed mutagenesis, mutation of residues which are important in cofactor binding, over 6fold increased Ki for 2'-AMP, and 1.7fold decreased Ki for 5'-AMP, and increased activity with NAD+ compared to the wild-type enzyme) [Detarsio 2004]; R237L (site-directed mutagenesis, mutation of a conserved residue involved in catalysis and substrate binding, mutant shows and an over 100fold higher partitioning ratio of oxaloacetate and malate compared to the wild-type enzyme, preference for reduction of oxaloacetate instead of decarboxylation) [Detarsio 2004]; A387G site directed mutagenesis, mutation at the NADP+ binding site, mutant shows 48fold decreased kcat and 4.3 and 5.8fold increased Km for NADP+ and L-malate, respectively, compared to the wild-type enzyme, no activity with NAD+ [Detarsio 2003]; A392G site directed mutagenesis, mutation at the NADP+ binding site, mutant shows unaltered kcat, but 3.5 and 2.6fold increased Km for NADP+ and L-malate, respectively, and increased activity with NAD+ compared to the wild-type enzyme [Detarsio 2003]; construction of the Gsite5V and Gsite2V mutants, mutation at the NADP+ binding site [Detarsio 2003]; R237L site directed mutagenesis, mutation at the NADP+ binding site, mutant shows 530fold decreased kcat and 36.3 and 15.3fold increased Km for NADP+ and L-malate, respectively, compared to the wild-type enzyme, no activity with NAD+ [Detarsio 2003]; construction of transgenic tobacco plants by expression of the maize enzyme, recombinant expression leads to plants with altered malate metabolism in guard cells and stomatal function which are more drought tolerant than the wild-type tobacco [Laporte 2002]; construction of chimerical NADP-ME sequences obtained from C4 and non-C4 isozymes [Detarsio 2007]; transgenic Arabidopsis thaliana plants overexpressing the maize C4 NADP-malic enzyme show 6-33fold increase enzyme activity and a more rapid progression of dark-induced senescence compared to the wild type plants, overview [Fahnenstich 2007]; C192A (site-directed mutagenesis of isozyme ZmC4-NADP-ME, the mutation does not affect the tetrameric state, the mutant displays lower malate affinity than the wild-type enzyme) [Alvarez 2012]
Variants in Zea mays: C192A (marked decrease in kcat value, less than 10% of wild-type, with concomitant increase in Km value for NADP+. Unlike wild-type, activity is not significantly changed in presence of oxidant iodosobenzoate) [Alvarez 2012]; C231A (site-directed mutagenesis of isozyme ZmC4-NADP-ME, the mutation does not affect the tetrameric state, the mutant displays lower malate affinity than the wild-type enzyme) [Alvarez 2012]; C231A (marked decrease in kcat value, less than 10% of wild-type, with concomitant increase in Km value for NADP+. Similar to wild-type, activity decreases in presence of oxidant iodosobenzoate) [Alvarez 2012]; C246A (site-directed mutagenesis of isozyme ZmC4-NADP-ME, the mutation does not affect the tetrameric state, C246A exhibits a nearly 5fold increase in its affinity towards NADP+ and a 3fold decrease for malate compared to the wild-tpe enzyme) [Alvarez 2012]; C246A (marked decrease in kcat value, less than 10% of wild-type, with concomitant increase in Km value for NADP+. Unlike wild-type, activity is not significantly changed in presence of oxidant iodosobenzoate) [Alvarez 2012]; C270A (site-directed mutagenesis of isozyme ZmC4-NADP-ME, the mutation does not affect the tetrameric state, the mutant displays lower malate affinity than the wild-type enzyme) [Alvarez 2012]; C270A (marked decrease in kcat value, less than 10% of wild-type, with concomitant increase in Km value for NADP+. Unlike wild-type, activity is not significantly changed in presence of oxidant iodosobenzoate) [Alvarez 2012]; A339E (the mutant of isoform nonC4-NADP-ME shows increased catalytic efficiency compared to the wild type enzyme) [Alvarez 2019]; DelN (the mutant of isoform nonC4-NADP-ME shows reduced catalytic efficiency compared to the wild type enzyme and is not inhibited by (S)-malate) [Alvarez 2019]; DelN/A339E (the mutant of isoform nonC4-NADP-ME shows reduced catalytic efficiency compared to the wild type enzyme) [Alvarez 2019]; DelN/I140F/A339E (the mutant of isoform nonC4-NADP-ME shows increased catalytic efficiency compared to the wild type enzyme and is not inhibited by (S)-malate) [Alvarez 2019]; E339A (the mutant of isoform C4-NADP-ME shows reduced catalytic efficiency compared to the wild type enzyme and is not inhibited by (S)-malate) [Alvarez 2019]; F140I (the mutant of isoform C4-NADP-ME shows reduced catalytic efficiency compared to the wild type enzyme) [Alvarez 2019]; I140F (the mutant of isoform nonC4-NADP-ME shows reduced catalytic efficiency compared to the wild type enzyme and is not inhibited by (S)-malate) [Alvarez 2019]
Variants in Zea mays: I140F/A339E (the mutant of isoform nonC4-NADP-ME shows reduced catalytic efficiency compared to the wild type enzyme and is not inhibited by (S)-malate) [Alvarez 2019]; L544F (the mutant of isoform C4-NADP-ME shows reduced catalytic efficiency compared to the wild type enzyme) [Alvarez 2019]; Q503E (the mutant of isoform C4-NADP-ME shows reduced catalytic efficiency compared to the wild type enzyme) [Alvarez 2019]; S419A (the variant presents 72.3% of the wild type activity) [Bovdilova 2019]; S419E (the variant presents 8.7% of the wild type activity. The mutation dramatically decreases the affinity for the cofactor, as saturation is not observed even at NADP+ concentrations as high as 5 mM) [Bovdilova 2019]
Subunits in Zea mays: x * 62000, SDS-PAGE [Drincovich 2001]; tetramer (4 * 62000, SDS-PAGE) [Pinto 2002]; More extent of oligomerization is pH-dependent, 3D-structure analysis [Detarsio 2003]; oligomer x * 62000, detagged recombinant wild-type enzyme [Detarsio 2003]; x * 62000, isozyme ZmChlMe1, x * 72000, isozyme ZmChlMe2 [Tausta 2002]; dimer (2 * 61300, about, DNA sequence calculation) [Spampinato 2007]; monomer (1 * 61300, about, DNA sequence calculation) [Spampinato 2007]; the enzyme exists in several different oligomeric states depending on the metabolite concentrations, light status, ionic strength as well as pH, conformational changes of guanidine hydrochloride-denatured NADP-malic enzyme studied by quenching of protein native fluorescence with KI and acrylamide, overview [Spampinato 2007]; tetramer (4 * 61300, about, DNA sequence calculation) [Spampinato 2007]; x * 62000-66000, recombinant chimeric enzymes, SDS-PAGE [Detarsio 2007]; tetramer (4 * 62000, recombinant mature isozyme NADP-ME2, SDS-PAGE) [Fahnenstich 2007]; hexamer or octamer [Detarsio 2008]; tetramer (recombinant ZmC4-NADP-ME wild-type and mutants) [Alvarez 2012]; x * 62000-66000, SDS-PAGE [Alvarez 2013]; homotetramer (4 * 66000, SDS-PAGE) [Alvarez 2019]; homotetramer (4 * 63400, calculated from amino acid sequence) [Bovdilova 2019]
Molecular weight in Zea mays: 230000-240000 Da (and a second molecular weight form of 460000-480000 Da, gel filtration) [Ziegler 1974]; 460000-480000 Da (and a second molecular weight form of 230000-240000 Da, gel filtration) [Ziegler 1974]; 62000 Da (x * 62000, SDS-PAGE) [Drincovich 2001]; 62000 Da (4 * 62000, SDS-PAGE) [Pinto 2002]; 62000 x * 62000, detagged recombinant wild-type enzyme [Detarsio 2003]; 110000 recombinant dimeric enzyme, gel filtration at pH 7.0, minor peak [Detarsio 2003]; 226000 recombinant tetrameric enzyme, gel filtration at pH 8.0, major peak [Detarsio 2003]; 62000 Da (x * 62000, isozyme ZmChlMe1, x * 72000, isozyme ZmChlMe2) [Tausta 2002]; 72000 Da (x * 62000, isozyme ZmChlMe1, x * 72000, isozyme ZmChlMe2) [Tausta 2002]; 61300 Da (1 * 61300, about, DNA sequence calculation) [Spampinato 2007]; 61300 Da (2 * 61300, about, DNA sequence calculation) [Spampinato 2007]; 61300 Da (4 * 61300, about, DNA sequence calculation) [Spampinato 2007]; 62000 Da (4 * 62000, recombinant mature isozyme NADP-ME2, SDS-PAGE) [Fahnenstich 2007]; 240000 Da (recombinant isozyme NADP-ME2, gel filtration) [Fahnenstich 2007]; 64000 Da (mature monomer of recombinant enzyme after enterokinase digestion, SDS-PAGE) [Detarsio 2008]; 71600 Da (calculated from amino acid sequence) [Detarsio 2008]
pH optimum in Zea mays: 7.4 (carboxylation of pyruvate) [Ziegler 1974]; 8 (decarboxylation of malate) [Ziegler 1974]; 8 [Drincovich 2001, Eprintsev 2021, Bovdilova 2019]; 8 (assay at) [Detarsio 2004, Murmu 2003, Spampinato 2007]; 7.5 (assay at) [Pinto 2002]; 6.9-7.8 (isozyme ZmChlMe2) [Tausta 2002]; 8 (approximately, isozyme ZmChlMe1) [Tausta 2002]; 7 (assay at) [Detarsio 2007]; 7 [Detarsio 2008]; 7-8 (assay at) [Alvarez 2012]; 7.5-8 [Alvarez 2019]
Temperature optimum in Zea mays: 30 °C (assay at) [Detarsio 2004, Murmu 2003, Spampinato 2007, Alvarez 2012]; 25 °C (assay at) [Pinto 2002]
pI in Zea mays: recombinant enzyme, isoelectric focusing 7.1 [Detarsio 2003]; 4.9 (isozyme ZmChlMe2) [Tausta 2002]; 6 (isozyme ZmChlMe1) [Tausta 2002]
Thermal stability in Zea mays: 50 °C (15 min, pH 8.0, irreversible thermal inactivation) [Spampinato 2007]
Crystal structure in Zea mays: sitting drop vapor diffusion method, using 0.1 M potassium chloride, 0.1 M sodium citrate (pH 5.5) and 34% (w/v) pentaerythritol propoxylate [Alvarez 2019]
Cloning in Zea mays: expression of wild-type and mutants in Escherichia coli BL21(DE3) [Detarsio 2004]; overexpression of His-tagged wild-type and mutants in Escherichia coli strain DH5alpha, functional complementation of the enzyme deficient Escherichia coli triple mutant strain EJ1321 [Detarsio 2003]; expression in tobacco plants via infection with Agrobacterium tumefaciens [Laporte 2002]; isozyme DNA and amino acid sequence determination and analysis, phylogenetic analysis, overview [Tausta 2002]; expression in Escherichia coli [Pinto 2005]; expression of His-tagged chimeric NADP-ME mutants in Escherichia coli strain BL21(DE3) [Detarsio 2007]; expression of the maize enzyme in Arabidopsis thaliana under control of the cauliflower mosaic virus 35S promoter [Fahnenstich 2007]; expressed in Escherichia coli BL21 (DE3) cells [Detarsio 2008]; expression of wild-type and mutant enzymes in Escherichia coli strain BL21(DE3) [Alvarez 2012]; expressed in Escherichia coli BL21(DE3) cells [Alvarez 2013]; expressed in Escherichia coli BL21 cells [Saigo 2013]; expressed in Escherichia coli Rosetta(DE3) cells [Bovdilova 2019]
Purification in Zea mays: recombinant wild-type and mutants from Escherichia coli to homogeneity [Detarsio 2004]; recombinant His-tagged mutant enzyme to homogeneity from Escherichia coli by metal affinity chromatography [Detarsio 2003]; recombinant His-tagged chimeric NADP-ME mutants from Escherichia coli strain BL21(DE3) by two different steps of affinity chromatography to homogeneity [Detarsio 2007]; Ni-NTA column chromatography [Detarsio 2008, Saigo 2013]; recombinant wild-type and mutant enzymes from Escherichia coli strain BL21(DE3) to homogeneity [Alvarez 2012]; nickel-containing His-bind column chromatography [Alvarez 2013]; ammonium sulfate precipitation, Sephacel column chromatography, and Sephadex G-25 gel filtration [Eprintsev 2021]; Ni-NTA agarose column chromatography [Alvarez 2019, Bovdilova 2019]
Renaturation in Zea mays: presence of 2 mM diamide leads to a time-dependent decrease in activity, reaching about 40% of initial activity after 60 min. After addition of dithiothreitol, a complete recovery is observed after 90 min [Alvarez 2012]
Names used in Zea mays: NADP+-dependent malic enzyme [Detarsio 2004]; NADP+-ME [Detarsio 2004]; NADP-malic enzyme [Pinto 2002, Detarsio 2003, Laporte 2002, Pinto 2005, Spampinato 2007, Detarsio 2008, Alvarez 2012, Nakajima Munekage 2016, Alvarez 2013, Alvarez 2019, Bovdilova 2019]; NADP-ME [Detarsio 2003, Murmu 2003, Tausta 2002, Spampinato 2007, Cousins 2008, Detarsio 2008, Alvarez 2012, Nakajima Munekage 2016, Alvarez 2013, Saigo 2013, Bovdilova 2019]; NADP malic enzyme [Murmu 2003, Cousins 2008]; NADP-dependent malic enzyme [Tausta 2002]; L-malate: NADP oxidoreductase [oxaloacetate decarboxylating] [Spampinato 2007]; C4 photosynthetic NADP-malic enzyme [Detarsio 2007]; C4-NADP-malic enzyme [Detarsio 2007]; C4 NADP-malic enzyme [Fahnenstich 2007]; C4-NADP-ME (isoform involved in C4 photosynthesis) [Alvarez 2012]; L-malate: NADP oxidoreductase [OAA decarboxylating] [Alvarez 2013]; L-malate:NADP oxidoreductase [Saigo 2013]; NADP+-dependent decarboxylating malate dehydrogenase [Eprintsev 2021]; C4-NADP-ME (isoform) [Alvarez 2019, Bovdilova 2019]; nicotinamide adenine dinucleotide phosphate-dependent malic enzyme [Alvarez 2019]; nonC4-NADP-ME (isoform) [Alvarez 2019]
KM (mM) in Zea mays: 0.008 NADP+ wild-type enzyme, pH 7.0 [Detarsio 2003]; 0.0086 NADP+ recombinant enzyme, pH 7.0 [Detarsio 2003]; 0.03 NADP+ mutant A392G, pH 7.0 [Detarsio 2003]; 0.037 NADP+ mutant A387G, pH 7.0 [Detarsio 2003]; 0.19 L-malate recombinant enzyme, pH 7.0 [Detarsio 2003]; 0.23 L-malate wild-type enzyme, pH 7.0 [Detarsio 2003]; 0.29 NADP+ mutant R237L, pH 7.0 [Detarsio 2003]; 0.5 L-malate mutant A392G, pH 7.0 [Detarsio 2003]; 1.1 L-malate mutant A387G, pH 7.0 [Detarsio 2003]; 2.9 L-malate mutant R237L, pH 7.0 [Detarsio 2003]; 6 NAD+ mutant A392G, pH 7.0 [Detarsio 2003]; 8.1 NAD+ wild-type enzyme, pH 7.0 [Detarsio 2003]
kcat (1/s) in Zea mays: 0.38 NADP+ mutant R237L, pH 7.0 [Detarsio 2003]; 4.2 NADP+ mutant A387G, pH 7.0 [Detarsio 2003]; 13.5 NAD+ wild-type enzyme, pH 7.0 [Detarsio 2003]; 30.8 NADP+ recombinant enzyme, pH 7.0 [Detarsio 2003]; 40.6 NAD+ mutant A392G, pH 7.0 [Detarsio 2003]; 200.3 NADP+ mutant A392G, pH 7.0 [Detarsio 2003]; 201.3 NADP+ wild-type enzyme, pH 7.0 [Detarsio 2003]
pH Optimum in Zea mays: 8 recombinant enzyme [Detarsio 2003]
Ki (mM) in Zea mays: 4.7 L-malate recombinant enzyme, pH 7.0 [Detarsio 2003]

Protein in Arabidopsis thaliana: studied in [Wheeler 2005, Tronconi 2018, Chen 2019]; At5g58330 (Q8H1E2) (var. columbia) [Hameister 2007]; 4 isozymes NADP-ME1-4 [Gerrard Wheeler 2008]; NADP-ME2 (Q9LYG3), NADP-ME3 (Q9XGZ0) [Gerrard Wheeler 2009]; isozymes NADP-ME1, NADP-ME2, and NADP-ME3 [Voll 2012]; four malic isozymes, NADP-ME1, NADP-ME2, NADP-ME3, and NADP-ME4 [Arias 2013]; ecotype Columbia [Begara-Morales 2019]; ecotype Columbia-0 [Arias 2018, Yazdanpanah 2019]
Natural substrates and products in Arabidopsis thaliana: (S)-malate + NADP+ <=> pyruvate + CO2 + NADPH [Hameister 2007, Gerrard Wheeler 2008, Arias 2013]; (S)-malate + NADP+ -> pyruvate + CO2 + NADPH [Voll 2012]; (S)-malate + NADP+ <=> pyruvate + CO2 + NADPH + H+ [Begara-Morales 2019, Arias 2018, Yazdanpanah 2019, Chen 2019]; pyruvate + CO2 + NADPH + H+ <=> (S)-malate + NADP+ [Begara-Morales 2019, Yazdanpanah 2019, Chen 2019]; (S)-malate + NADP+ -> pyruvate + CO2 + NADPH + H+ [Tronconi 2018]
Substrates and products in Arabidopsis thaliana: (S)-malate + NADP+ -> pyruvate + NADPH + CO2 [Wheeler 2005]; (S)-malate + NADP+ <=> pyruvate + CO2 + NADPH (NADP-ME2 is the isozyme with the highest catalytic efficiency for the reverse reaction, while NADP-ME4 presents higher kcat for the reverse reaction than for the forward reaction) [Gerrard Wheeler 2008]; (S)-malate + NADP+ <=> pyruvate + CO2 + NADPH [Gerrard Wheeler 2009]; oxaloacetate + NADP+ -> pyruvate + CO2 + NADPH + H+ [Tronconi 2018]
Cofactors in Arabidopsis thaliana: NADP+ [Wheeler 2005, Hameister 2007, Gerrard Wheeler 2008, Gerrard Wheeler 2009, Voll 2012, Tronconi 2018, Chen 2019]; NADPH [Hameister 2007, Gerrard Wheeler 2008, Chen 2019]; NADP+ (dependent on) [Arias 2013]; NADPH (dependent on) [Arias 2013]
Metals and ions in Arabidopsis thaliana: Mg2+ (required for activity) [Gerrard Wheeler 2008]; Mg2+ (required) [Voll 2012, Arias 2013]
Activators (+) in Arabidopsis thaliana: aspartate (isozyme NADP-ME2 activity is highly stimulated at both low and high concentrations of 0.5 mM and 2 mM, respectively) [Gerrard Wheeler 2008]; CoA (activates isozyme NADP-ME2) [Gerrard Wheeler 2008]; fumarate (isozyme NADP-ME2 activity is highly stimulated at both low and high concentrations of 0.5 mM and 2 mM, respectively, twofold activation of at 0.5 mM) [Gerrard Wheeler 2008]; succinate (isozyme NADP-ME2 activity is highly stimulated at both low and high concentrations of 0.5 mM and 2 mM, respectively, partial activation of isozyme NADP-ME1 at 2 mM) [Gerrard Wheeler 2008]; fumarate (about 4fold increase of activity in the presence of 7.5 mM fumarate) [Gerrard Wheeler 2009]; succinate (about 3fold increase of activity in the presence of 7.5 mM fumarate) [Gerrard Wheeler 2009]; fumarate (fumarate activates the NADP-ME2 forward reaction by about 15fold at 0.05 mM NADP+, but only at about 1.5fold at 0.35 mM NADP+. The trans configuration of fumarate is crucial for the activating effect) [Arias 2013]; succinate (activates at 10 mM) [Arias 2013]
Inhibitors (-) in Arabidopsis thaliana: acetyl-CoA (inhibits isozyme NADP-ME1) [Gerrard Wheeler 2008]; fumarate (inhibits isozymes NADP-ME1 , NADP-ME3 and NADP-ME4) [Gerrard Wheeler 2008]; acetyl-CoA [Gerrard Wheeler 2009]; aspartate [Gerrard Wheeler 2009]; ATP [Gerrard Wheeler 2009]; D-Glucose-6-phosphate [Gerrard Wheeler 2009]; fumarate [Gerrard Wheeler 2009]; oxaloacetate [Gerrard Wheeler 2009]; succinate [Gerrard Wheeler 2009]; 2-oxoglutarate (inhibition of isozyme NADP-ME2) [Arias 2013]; Maleate (the cis isomer of fumarate, inhibition of isozyme NADP-ME2) [Arias 2013]; malonate (inhibition of isozyme NADP-ME2) [Arias 2013]; no inhibition of isozyme NADP-ME2 by tartrate [Arias 2013]; peroxynitrite (peroxynitrite inhibits cytosolic NADP-ME2 activity due to tyrosine nitration at Tyr-73 to 3-nitrotyrosine) [Begara-Morales 2019]
KM in Arabidopsis thaliana: 0.00296 mM for (S)-malate (pH 7.5, NADP-ME1) [Wheeler 2005]; 0.0033 mM for (S)-malate (pH 7.5, NADP-ME2) [Wheeler 2005]; 0.0065 mM for NADP+ (pH 7.5, NADP-ME3) [Wheeler 2005]; 0.0102 mM for NADP+ (pH 7.5, NADP-ME4) [Wheeler 2005]; 0.0721 mM for NADP+ (pH 7.5, NADP-ME2) [Wheeler 2005]; 0.205 mM for NADP+ (pH 7.5, NADP-ME1) [Wheeler 2005]; 0.23 mM for (S)-malate (pH 7.5, NADP-ME4) [Wheeler 2005]; 0.83 mM for (S)-malate (pH 7.5, NADP-ME3) [Wheeler 2005]; kinetics of isozymes at different pH, overview [Gerrard Wheeler 2008]; 0.0065 mM for NADP+ (pH 7.5, 30°C, isozyme NADP-ME3) [Gerrard Wheeler 2008]; 0.0102 mM for NADP+ (pH 7.5, 30°C, isozyme NADP-ME4) [Gerrard Wheeler 2008]; 0.0721 mM for NADP+ (pH 7.5, 30°C, isozyme NADP-ME2) [Gerrard Wheeler 2008]; 0.205 mM for NADP+ (pH 7.5, 30°C, isozyme NADP-ME1) [Gerrard Wheeler 2008]; 0.23 mM for (S)-malate (pH 7.5, 30°C, isozyme NADP-ME4) [Gerrard Wheeler 2008]; 0.83 mM for (S)-malate (pH 7.5, 30°C, isozyme NADP-ME3) [Gerrard Wheeler 2008]; 2.96 mM for (S)-malate (pH 7.5, 30°C, isozyme NADP-ME1) [Gerrard Wheeler 2008]; 3.33 mM for (S)-malate (pH 7.5, 30°C, isozyme NADP-ME2) [Gerrard Wheeler 2008]; 16.9 mM for pyruvate (pH 7.0, 30°C, isozyme NADP-ME1) [Gerrard Wheeler 2008]; 26.3 mM for pyruvate (pH 7.0, 30°C, isozyme NADP-ME4) [Gerrard Wheeler 2008]; 48.2 mM for pyruvate (pH 7.0, 30°C, isozyme NADP-ME3) [Gerrard Wheeler 2008]; 138.9 mM for pyruvate (pH 7.0, 30°C, isozyme NADP-ME2) [Gerrard Wheeler 2008]; 0.0065 mM for NADP+ (pH 7.5) [Gerrard Wheeler 2009]; 0.072 mM for NADP+ (pH 7.5) [Gerrard Wheeler 2009]; 0.5 mM for pyruvate (pH 7.0) [Gerrard Wheeler 2009]; 0.8 mM for (S)-malate (pH 7.5) [Gerrard Wheeler 2009]; 3.3 mM for (S)-malate (pH 7.5) [Gerrard Wheeler 2009]; 5 mM for pyruvate (pH 7.0) [Gerrard Wheeler 2009]; kinetics of NADP+ and (S)-malate at different NADP+ and fumarate concentrations, overview [Arias 2013]
kcat in Arabidopsis thaliana: 38.7 s-1 for NADP+ (pH 7.5, NADP-ME1) [Wheeler 2005]; 151.3 s-1 for NADP+ (pH 7.5, NADP-ME4) [Wheeler 2005]; 268.1 s-1 for NADP+ (pH 7.5, NADP-ME3) [Wheeler 2005]; 324.1 s-1 for NADP+ (pH 7.5, NADP-ME2) [Wheeler 2005]; 4670 s-1 for NADP+ (pH 7.5, NADP-ME2) [Wheeler 2005]; 16.5 s-1 for pyruvate (pH 7.0, 30°C, isozyme NADP-ME1) [Gerrard Wheeler 2008]; 38.7 s-1 for (S)-malate (pH 7.5, 30°C, isozyme NADP-ME1) [Gerrard Wheeler 2008]; 75 s-1 for pyruvate (pH 7.0, 30°C, isozyme NADP-ME2) [Gerrard Wheeler 2008]; 151.3 s-1 for (S)-malate (pH 7.5, 30°C, isozyme NADP-ME4) [Gerrard Wheeler 2008]; 237 s-1 for pyruvate (pH 7.0, 30°C, isozyme NADP-ME3) [Gerrard Wheeler 2008]; 268.1 s-1 for (S)-malate (pH 7.5, 30°C, isozyme NADP-ME3) [Gerrard Wheeler 2008]; 284.1 s-1 for pyruvate (pH 7.0, 30°C, isozyme NADP-ME4) [Gerrard Wheeler 2008]; 324.1 s-1 for (S)-malate (pH 7.5, 30°C, isozyme NADP-ME2) [Gerrard Wheeler 2008]; 75 s-1 for pyruvate (pH 7.0) [Gerrard Wheeler 2009]; 237 s-1 for pyruvate (pH 7.0) [Gerrard Wheeler 2009]; 268 s-1 for (S)-malate (pH 7.5) [Gerrard Wheeler 2009]; 324 s-1 for (S)-malate (pH 7.5) [Gerrard Wheeler 2009]
Specific activity in Arabidopsis thaliana: relative NADP-malic enzyme activity in rosette leaves of Arabidopsis thaliana wild-type, loss-of-function (nadp-me2.1 and -2.2), complemented (nadp-me2.1 ? ME2-1 and -2) and overexpressing (ME2-1 and -2) lines, overview [Voll 2012]

References:
[Ziegler 1974] Ziegler, I. Malate dehydrogenase in Zea mays: properties and inhibition by sulfite (1974), Biochim. Biophys. Acta, 364, 28-37.
[Drincovich 2001] Drincovich, M.F.; Casati, P.; Andreo, C.S. NADP-malic enzyme from plants: a ubiquitous enzyme involved in different metabolic pathways (2001), FEBS Lett., 490, 1-6.
[Detarsio 2004] Detarsio, E.; Andreo, C.S.; Drincovich, M.F. Basic residues play key roles in catalysis and NADP(+)-specificity in maize (Zea mays L.) photosynthetic NADP(+)-dependent malic enzyme (2004), Biochem. J., 382, 1025-1030.
[Pinto 2002] Pinto, S.E.; Rao, S.R.; Bhagwat, A.S. Inactivation of maize NADP-malic enzyme by Cu2+-ascorbate (2002), Indian J. Biochem. Biophys., 39, 55-59.
[Detarsio 2003] Detarsio, E.; Wheeler, M.C.; Campos Bermudez, V.A.; Andreo, C.S.; Drincovich, M.F. Maize C4 NADP-malic enzyme. Expression in Escherichia coli and characterization of site-directed mutants at the putative nucleoside-binding sites (2003), J. Biol. Chem., 278, 13757-13764.
[Laporte 2002] Laporte, M.M.; Shen, B.; Tarczynski, M.C. Engineering for drought avoidance: expression of maize NADP-malic enzyme in tobacco results in altered stomatal function (2002), J. Exp. Bot., 53, 699-705.
[Murmu 2003] Murmu, J.; Chinthapalli, B.; Raghavendra, A.S. Light activation of NADP malic enzyme in leaves of maize: marginal increase in activity, but marked change in regulatory properties of enzyme (2003), J. Plant Physiol., 160, 51-56.
[Tausta 2002] Tausta, S.L.; Coyle, H.M.; Rothermel, B.; Stiefel, V.; Nelson, T. Maize C4 and non-C4 NADP-dependent malic enzymes are encoded by distinct genes derived from a plastid-localized ancestor (2002), Plant Mol. Biol., 50, 635-652.
[Pinto 2005] Pinto, S.E.; Misra, H.S.; Rao, S.R.; Andreo, C.S.; Bhagwat, A.S. Site directed mutagenesis studies to demonstrate the involvement of carboxyl triates located at the active site of NADP-malic enzyme in metal binding and reaction catalysis (2005), Physiol. Mol. Biol. Plants, 11, 219-224.
[Wheeler 2005] Wheeler, M.C.; Tronconi, M.A.; Drincovich, M.F.; Andreo, C.S.; Fluegge, U.I.; Maurino, V.G. A comprehensive analysis of the NADP-malic enzyme gene family of Arabidopsis (2005), Plant Physiol., 139, 39-51.
[Spampinato 2007] Spampinato, C.P.; Ferreyra, M.L.; Andreo, C.S. Conformational changes of maize and wheat NADP-malic enzyme studied by quenching of protein native fluorescence (2007), Int. J. Biol. Macromol., 41, 64-71.
[Detarsio 2007] Detarsio, E.; Alvarez, C.E.; Saigo, M.; Andreo, C.S.; Drincovich, M.F. Identification of domains involved in tetramerization and malate inhibition of maize C4-NADP-malic enzyme (2007), J. Biol. Chem., 282, 6053-6060.
[Hameister 2007] Hameister, S.; Becker, B.; Holtgrefe, S.; Strodtkoetter, I.; Linke, V.; Backhausen, J.E.; Scheibe, R. Transcriptional regulation of NADP-dependent malate dehydrogenase: comparative genetics and identification of DNA-binding proteins (2007), J. Mol. Evol., 65, 437-455.
[Gerrard Wheeler 2008] Gerrard Wheeler, M.C.; Arias, C.L.; Tronconi, M.A.; Maurino, V.G.; Andreo, C.S.; Drincovich, M.F. Arabidopsis thaliana NADP-malic enzyme isoforms: high degree of identity but clearly distinct properties (2008), Plant Mol. Biol., 67, 231-242.
[Fahnenstich 2007] Fahnenstich, H.; Saigo, M.; Niessen, M.; Zanor, M.I.; Andreo, C.S.; Fernie, A.R.; Drincovich, M.F.; Fluegge, U.I.; Maurino, V.G. Alteration of organic acid metabolism in Arabidopsis overexpressing the maize C4 NADP-malic enzyme causes accelerated senescence during extended darkness (2007), Plant Physiol., 145, 640-652.
[Gerrard Wheeler 2009] Gerrard Wheeler, M.C.; Arias, C.L.; Maurino, V.G.; Andreo, C.S.; Drincovich, M.F. Identification of domains involved in the allosteric regulation of cytosolic Arabidopsis thaliana NADP-malic enzymes (2009), FEBS J., 276, 5665-5677.
[Cousins 2008] Cousins, A.B.; Badger, M.R.; von Caemmerer, S. C4 photosynthetic isotope exchange in NAD-ME- and NADP-ME-type grasses (2008), J. Exp. Bot., 59, 1695-1703.
[Detarsio 2008] Detarsio, E.; Maurino, V.G.; Alvarez, C.E.; Mueller, G.L.; Andreo, C.S.; Drincovich, M.F. Maize cytosolic NADP-malic enzyme (ZmCytNADP-ME): a phylogenetically distant isoform specifically expressed in embryo and emerging roots (2008), Plant Mol. Biol., 68, 355-367.
[Voll 2012] Voll, L.; Zell, M.; Engelsdorf, T.; Saur, A.; Wheeler, M.; Drincovich, M.; Weber, A.; Maurino, V. Loss of cytosolic NADP-malic enzyme 2 in Arabidopsis thaliana is associated with enhanced susceptibility to Colletotrichum higginsianum (2012), New Phytol., 195, 189-202.
[Alvarez 2012] Alvarez, C.; Detarsio, E.; Moreno, S.; Andreo, C.; Drincovich, M. Functional characterization of residues involved in redox modulation of maize photosynthetic NADP-malic enzyme activity (2012), Plant Cell Physiol., 53, 1144-1153.
[Arias 2013] Arias, C.; Andreo, C.; Drincovich, M.; Gerrard Wheeler, M. Fumarate and cytosolic pH as modulators of the synthesis or consumption of C4 organic acids through NADP-malic enzyme in Arabidopsis thaliana (2013), Plant Mol. Biol., 81, 297-307.
[Nakajima Munekage 2016] Nakajima Munekage, Y. Light harvesting and chloroplast electron transport in NADP-malic enzyme type C4 plants (2016), Curr. Opin. Plant Biol., 31, 9-15.
[Alvarez 2013] Alvarez, C.E.; Saigo, M.; Margarit, E.; Andreo, C.S.; Drincovich, M.F. Kinetics and functional diversity among the five members of the NADP-malic enzyme family from Zea mays, a C4 species (2013), Photosynth. Res., 115, 65-80.
[Saigo 2013] Saigo, M.; Alvarez, C.; Andreo, C.; Drincovich, M. Plastidial NADP-malic enzymes from grasses: Unraveling the way to the C4 specific isoforms (2013), Plant Physiol. Biochem., 63, 39-48.
[Begara-Morales 2019] Begara-Morales, J.C.; Sanchez-Calvo, B.; Gomez-Rodriguez, M.V.; Chaki, M.; Valderrama, R.; Mata-Perez, C.; Lopez-Jaramillo, J.; Corpas, F.J.; Barroso, J.B. Short-term low temperature induces nitro-oxidative stress that deregulates the NADP-Malic enzyme function by tyrosine nitration in Arabidopsis thaliana (2019), Antioxidants (Basel), 8, 448 .
[Eprintsev 2021] Eprintsev, A.; Gataullina, M. Kinetic properties of NADP+-dependent decarboxylating malate dehydrogenase from corn leaves (2021), Appl. Biochem. Microbiol., 57, 74-78 .
[Arias 2018] Arias, C.L.; Pavlovic, T.; Torcolese, G.; Badia, M.B.; Gismondi, M.; Maurino, V.G.; Andreo, C.S.; Drincovich, M.F.; Gerrard Wheeler, M.C.; Saigo, M. NADP-dependent malic enzyme 1 participates in the abscisic acid response in Arabidopsis thaliana (2018), Front. Plant Sci., 9, 1637 .
[Tronconi 2018] Tronconi, M.A.; Andreo, C.S.; Drincovich, M.F. Chimeric structure of plant malic enzyme family Different evolutionary scenarios for NAD- and NADP-dependent isoforms (2018), Front. Plant Sci., 9, 565 .
[Alvarez 2019] Alvarez, C.E.; Bovdilova, A.; Hoeppner, A.; Wolff, C.C.; Saigo, M.; Trajtenberg, F.; Zhang, T.; Buschiazzo, A.; Nagel-Steger, L.; Drincovich, M.F.; Lercher, M.J.; Maurino, V.G. Molecular adaptations of NADP-malic enzyme for its function in C4 photosynthesis in grasses (2019), Nat. Plants, 5, 755-765 .
[Bovdilova 2019] Bovdilova, A.; Alexandre, B.M.; Hoeppner, A.; Luis, I.M.; Alvarez, C.E.; Bickel, D.; Gohlke, H.; Decker, C.; Nagel-Steger, L.; Alseekh, S.; Fernie, A.R.; Drincovich, M.F.; Abreu, I.A.; Maurino, V.G. Posttranslational Modification of the NADP-malic enzyme involved in C4 photosynthesis modulates the enzymatic activity during the day (2019), Plant Cell, 31, 2525-2539 .
[Yazdanpanah 2019] Yazdanpanah, F.; Maurino, V.G.; Mettler-Altmann, T.; Buijs, G.; Bailly, M.N.; Karimi Jashni, M.; Willems, L.; Sergeeva, L.I.; Rajjou, L.C.; Hilhorst, H.W.M.; Bentsink, L.N. NADP-malic enzyme 1 affects germination after seed storage in Arabidopsis thaliana (2019), Plant Cell Physiol., 60, 318-328 .
[Chen 2019] Chen, Q.; Wang, B.; Ding, H.; Zhang, J.; Li, S. Review The role of NADP-malic enzyme in plants under stress (2019), Plant Sci., 281, 206-212 .